# MDM2 (MDM2 proto-oncogene)

Organism: Homo sapiens
Source: UbiBrowser, known E3 ligase substrates

E3 family: RING

Substrates (84):
- APEX1 (apurinic/apyrimidinic endodeoxyribonuclease 1): APE1 ubiquitination occurred specifically at Lys residues near the N-terminus, and was markedly enhanced by mouse double minute 2 (MDM2), the major intracellular p53 inhibitor; PMID 19219073
- AQP2 (aquaporin 2): PMID 22199232
- AR (androgen receptor): PMID 22199232
- ARIH2 (ariadne RBR E3 ubiquitin protein ligase 2): PMID 22940738
- ARPC3 (actin related protein 2/3 complex subunit 3): PMID 17142834
- ARRB1 (arrestin beta 1): Ubiquitinated by MDM2; the ubiquitination is required for rapid internalization of ADRB2
- ARRB2 (arrestin beta 2): Ubiquitinated by MDM2; the ubiquitination is required for rapid internalization of ADRB2
- ATF3 (activating transcription factor 3): Here, we demonstrate that mouse double minute 2 (MDM2) is a bona fide E3 ubiquitin ligase for ATF3 and regulates ATF3 expression by promoting its degradation; PMID 20592017
- BAIAP2L1 (BAR/IMD domain containing adaptor protein 2 like 1): PMID 21887275
- CCNE1 (cyclin E1): PMID 22199232
- CDH1 (cadherin 1): Blocking endocytosis with dominant-negative mutants of dynamin abolished the association of MDM2 with E-cadherin, prevented E-cadherin degradation, and attenuated cell motility as observed by fluorescence microscopy; PMID 16980628
- CDKN1A (cyclin dependent kinase inhibitor 1A): Tissue and cell-specific expression of the p53-target genes: bax, fas, mdm2 and waf1/p21, before and following ionising irradiation in mice; PMID 10698510
- CREBBP (CREB binding lysine acetyltransferase): Moreover, P300/CBP-associated factor (PCAF), an ubiquitin ligase 3 for Mdm2, was observed to participate in Mdm2 ubiquitination by PKCdelta inhibition and knock-down of PCAF rescued Mdm2 diminution.; PMID 21374733
- DAXX (death domain associated protein): PMID 20153724
- DCX (doublecortin): PMID 22199232
- DDX24 (DEAD-box helicase 24): MDM2 mediates nonproteolytic polyubiquitylation of the DEAD-Box RNA helicase DDX24.; PMID 24980433
- DHFR (dihydrofolate reductase): Here, we describe the identification of a novel substrate for the MDM2 ubiquitin ligase: dihydrofolate reductase (DHFR); PMID 18451149
- DLG4 (discs large MAGUK scaffold protein 4): PSD-95 interacts with and is ubiquitinated by the E3 ligase Mdm2; PMID 14642282
- DYRK2 (dual specificity tyrosine phosphorylation regulated kinase 2): Under normal conditions, nuclear and not cytoplasmic DYRK2 is ubiquitinated by MDM2, resulting in its constitutive degradation; PMID 19965871
- E2F1 (E2F transcription factor 1): PMID 22199232
- EID1 (EP300 interacting inhibitor of differentiation 1): Ubiquitination of EID-1 requires an intact C-terminal region that is also necessary for stable binding to p300 and pRB, two proteins that bind to the ubiquitin ligase MDM2; PMID 11073989
- EP300 (EP300 lysine acetyltransferase): MDM2 did not promote the degradation of p73 but instead disrupted the interaction of p73, but not of p53, with p300/CBP by competing with p73 for binding to the p300/CBP N terminus; PMID 10207051
- ESR2 (estrogen receptor 2): PMID 22349818
- FOXO1 (forkhead box O1): PMID 19321440
- FOXO3 (forkhead box O3): PMID 19321440
- FOXO4 (forkhead box O4): PMID 18665269
- FOXP3 (forkhead box P3): Mechanistically, MDM2 interacts with FOXP3, and mainly mediates monoubiquitination and polyubiquitination of FOXP3, thus stabilizing the protein level of FOXP3; PMID 32636834
- FUS (FUS DNA/RNA binding protein): Moreover, the E3 ubiquitin-protein ligase MDM2 interacts with and down regulates FUS, while the RRM and Znf_RanBP2 domains of FUS facilitate its binding with MDM2.; PMID 31632968
- GADD45A (growth arrest and DNA damage inducible alpha): Here, we demonstrated that MDM2 was an E3 ubiquitin ligase for GADD45alpha; PMID 23563151
- GNL3 (G protein nucleolar 3): PMID 22199232
- GRK2 (G protein-coupled receptor kinase 2): Moreover, we find that activation of the PI3K/Akt pathway by insulin-like growth factor-1 alters Mdm2-mediated GRK2 degradation, leading to enhanced GRK2 stability and increased kinase levels; PMID 17006543
- H2BC21 (H2B clustered histone 21): PMID 15546622
- HBP1 (HMG-box transcription factor 1): MDM2 facilitates HBP1 proteasomal degradation by ubiquitinating HBP1, regardless of p53 status, thus attenuating the transcriptional inhibition of HBP1 in the expression of its target genes, such as the DNA methyltransferase DNMT1 and histone methyltransferase EZH2, which results in global DNA hypermethylation and histone hypermethylation and ultimately genome instability; PMID 30816344
- HEXIM1 (HEXIM P-TEFb complex subunit 1): PMID 19617712
- HIF1A (hypoxia inducible factor 1 subunit alpha): PMID 10640274
- HIPK1 (homeodomain interacting protein kinase 1): PMID 22173032
- HIPK2 (homeodomain interacting protein kinase 2): MDM2-regulated degradation of HIPK2 prevents p53Ser46 phosphorylation and DNA damage-induced apoptosis; PMID 17349959
- HUWE1 (HECT, UBA and WWE domain containing E3 ubiquitin protein ligase 1): PMID 30818224
- IER3 (immediate early response 3): Here, we demonstrate that MDM2 is an E3 ligase that interacts with IER3 and promotes its ubiquitination, followed by proteasomal degradation; PMID 26973248
- IGF1R (insulin like growth factor 1 receptor): Mdm2-dependent ubiquitination and degradation of the insulin-like growth factor 1 receptor; PMID 12821780
- IRF1 (interferon regulatory factor 1): PMID 23134341
- IRF2 (interferon regulatory factor 2): Role of Mdm2 acid domain interactions in recognition and ubiquitination of the transcription factor IRF-2.; PMID 19032150
- IRS1 (insulin receptor substrate 1): In summary, we have found the following: (i) beta-arrestin-1 can alter insulin signaling by inhibiting insulin-induced proteasomal degradation of IRS-1; (ii) beta-arrestin-1 decreases the rate of ubiquitination of IRS-1 by competitively binding to endogenous Mdm2, an E3 ligase that can ubiquitinate IRS-1; (iii) dephosphorylation of S412 on beta-arrestin and the amino terminus of beta-arrestin-1 are required for this effect of beta-arrestin on IRS-1 degradation; and (iv) inhibition of beta-arrestin-1 leads to enhanced IRS-1 degradation and accentuated cellular insulin resistance; PMID 15456867
- JMY (junction mediating and regulatory protein, p53 cofactor): Ubiquitinated by MDM2, leading to its subsequent degradation by the proteasome
- KAT2B (lysine acetyltransferase 2B): Interestingly as well, a PCAF deletion mutant that lacks E3 ligase activity towards Mdm2 also enhances Chk2 degradation; PMID 19176998
- KAT5 (lysine acetyltransferase 5): We also show that HDAC1 and Mdm2 function co-operatively to reduce AR-mediated transcription that is attenuated by the HAT activity of the AR co-activator Tip60, suggesting interplay between acetylation status and receptor ubiquitylation in AR regulation; PMID 15640443
- LLGL1 (LLGL scribble cell polarity complex component 1): PMID 22199232
- MAPKAPK2 (MAPK activated protein kinase 2): MK2 degradation is mediated by the E3 ubiquitin ligase MDM2, and we identify four lysine residues in MK2 that are directly ubiquitinated by MDM2; PMID 34272277
- MDM2 (MDM2 proto-oncogene): The negative effect of SS18-SSX1 expression on p53 was mediated by its ability to promote HDM2 stabilization through inhibition of HDM2 autoubiquitination; PMID 18234968
- MDM4 (MDM4 regulator of p53): DNA damage-induced phosphorylation of MdmX at serine 367 activates p53 by targeting MdmX for Mdm2-dependent degradation; PMID 16227609
- MRPS7 (mitochondrial ribosomal protein S7): PMID 22199232
- NFAT5 (nuclear factor of activated T cells 5): PMID 16338656
- NFATC2 (nuclear factor of activated T cells 2): HDM2 negatively regulates cell migration by targeting NFAT (a transcription factor) for ubiquitination and degradation, while SCF(beta-TRCP) ubiquitinates Snail (a transcriptional repressor of E-cadherin) to inhibit cell migration; PMID 20009572
- NOL3 (nucleolar protein 3): This activity requires a functioning MDM2 ring finger domain because the MDM2(C464A) mutant was unable to direct ARC degradation; PMID 17142834
- NOTCH1 (notch receptor 1): Non-degradative ubiquitination of the Notch1 receptor by the E3 ligase MDM2 activates the Notch signalling pathway.; PMID 23252402
- NR0B2 (nuclear receptor subfamily 0 group B member 2): PMID 22575647
- NR3C1 (nuclear receptor subfamily 3 group C member 1): PMID 12897156
- NUCLEOLIN (nucleolin multifunctional protein): MDM2 Degrades Deacetylated Nucleolin Through Ubiquitination to Promote Glioma Stem-Like Cell Enrichment for Chemotherapeutic Resistance; PMID 28478507
- NUMB (NUMB endocytic adaptor protein): Mammalian Numb is a target protein of Mdm2, ubiquitin ligase.; PMID 12646252
- PBX1 (PBX homeobox 1): PMID 23044487
- PBXIP1 (PBX homeobox interacting protein 1): PMID 24488098
- PDE4D (phosphodiesterase 4D): PMID 19372219
- PER2 (period circadian regulator 2): We identified PER2 as a previously uncharacterized substrate for the ubiquitin ligase mouse double minute 2 homolog (MDM2) and found that MDM2 targeted PER2 for degradation in a manner independent of PER2 phosphorylation; PMID 30425162
- PGAM2 (phosphoglycerate mutase 2): PMID 24567357
- POLQ (DNA polymerase theta): PMID 22056306
- PSMD4 (proteasome 26S subunit ubiquitin receptor, non-ATPase 4): PMID 19240029
- RARA (retinoic acid receptor alpha): In this study, we discover that murine double minute-2 (MDM2) acts as an E3 ubiquitin ligase to target RARalpha for degradation; PMID 26776160
- RB1 (RB transcriptional corepressor 1): We have recently shown that MDM2 interacts with Rb and promotes proteasome-dependent Rb degradation; PMID 17297463
- RPL26 (ribosomal protein L26): Mdm2 binds L26 and drives its polyubiquitylation and proteasomal degradation; PMID 18951086
- RPS2 (ribosomal protein S2): RPS2 is ubiquitinated by MDM2 and the ubiquitinated status of RPS2 regulates the stability of p53, which is activated in response to cellular stresses such as DNA damage, oxidative stress, and especially ribosomal stress; PMID 31928715
- RPS27A (ribosomal protein S27a): PMID 21561866
- RRM2B (ribonucleotide reductase regulatory TP53 inducible subunit M2B): PMID 19015526
- RUNX3 (RUNX family transcription factor 3): PMID 22199232
- SLC14A2 (solute carrier family 14 member 2): PMID 22199232
- SNAI1 (snail family transcriptional repressor 1): PMID 22199232
- STAT3 (signal transducer and activator of transcription 3): Mechanistically, MAPSK3 interacted with MDM2 to promote STAT3 degradation via the ubiquitin-proteasome pathway; PMID 33660414
- SUV39H1 (SUV39H1 histone lysine methyltransferase): In addition, we showed that EBP1 directly interacts with Suv39H1, and this interaction is required for recruiting the E3 ligase MDM2 for Suv39H1 degradation; PMID 33691908
- TCAP (titin-cap): PMID 22199232
- TERT (telomerase reverse transcriptase): PMID 20453884
- TP53 (tumor protein p53): Taken together, these results suggest that Mdm2 activation of E2F1 occurs through the repression of p53-dependent transcription of p21, a p53-target gene and cyclin dependent kinase inhibitor; PMID 12080472
- TP73 (tumor protein p73): MDM2 mediates p73 ubiquitination: a new molecular mechanism for suppression of p73 function; PMID 26025930
- TTF1 (transcription termination factor 1): PMID 22383580
- WRN (WRN RecQ like helicase): MDM2 induces ubiquitination of WRN and dramatically downregulates the levels of WRN protein in human cells; PMID 30532073
- XRCC6 (X-ray repair cross complementing 6): PMID 22199232
